6,7-Dichloro-L-tryptophan
KEGG compound C21868

[Properties]
  Formula: C11H10Cl2N2O2
  Exact mass: 272.0119
  Mol weight: 273.11

[Reactions]
  7-Chloro-L-tryptophan + FADH2 + Cl- + Oxygen + H+ <=> 6,7-Dichloro-L-tryptophan + FAD + 2 H2O (R12034, EC 1.14.19.60)
